valerylsalicylate
Mus musculus, Comparative Toxicogenomics Database, MeSH C401835

Interactions in context:
- valerylsalicylate affects the reaction [SOD2 protein affects the susceptibility to Acetylcholine] (PMID 20304815)
